MNXR196945: reaction in the MetaNetX namespace

Reaction: (2E,4Z,5E)-2-hydroxy-7-oxo-(2-oxoethylidene)hepta-2,5-dienoate (MNXM1368546) + H(+) (MNXM1) = (E)-caffeyl aldehyde (MNXM4498) + O2 (MNXM735438)
Mass and charge balanced.
Compounds:
- (2E,4Z,5E)-2-hydroxy-7-oxo-(2-oxoethylidene)hepta-2,5-dienoate (MNXM1368546; metacycM:CPD-18126), C9H7O5, charge -1, SMILES O=C/C=C(/C=C/C=O)\C=C(\O)C(=O)[O-]
- H(+) (MNXM1; mnx:PROTON), H, charge 1, SMILES [H+]
- (E)-caffeyl aldehyde (MNXM4498; chebi:28323), C9H8O3, charge 0, SMILES O=C/C=C/C1=CC(O)=C(O)C=C1
- O2 (MNXM735438; chebi:15379), O2, charge 0, SMILES O=O
EC numbers: 1.13.11

The same reaction in each source database:
- MetaCyc RXN-16807: caffealdehyde + dioxygen => (2E,4Z,5E)-2-hydroxy-7-oxo-(2-oxoethylidene)hepta-2,5-dienoate + H+
